Curated model of A. baumannii ATCC 19606 (BioModels MODEL2406250008): Phenylalanine, tyrosine and tryptophan biosynthesis; rn01110 Biosynthesis of secondary metabolites
Organism: Acinetobacter baumannii ATCC 19606 = CIP 70.34 = JCM 6841
1 reaction and 1 gene.

1. 3-Dehydroshikimate hydro-lyase (R01627), EC 4.2.1.118
   3-Dehydroshikimate -> 3,4-Dihydroxybenzoate + H2O  (cytoplasm)
   Genes: PROKKA_02750